Codes for simulating the minimal generative model for organismal development, analysing data, and making plots. Also contains data generated with the model which was used for publication.
Publication: A comprehensive survey of developmental programs reveals a dearth of tree-like lineage graphs and ubiquitous regeneration | somya mani, Tsvi Tlusty | BMC Biology , 4/ 2021 , DOI: 10.1186/s12915-021-01013-4 | IBS-CSLM, Ulsan, South Korea | Background: Multicellular organisms are characterized by a wide diversity of forms and complexity despite a restricted set of key molecules and mechanisms at the base of organismal development. Development combines three basic processes—asymmetric cell division, signaling, and gene regulation—in a multitude of ways to create this overwhelming diversity of multicellular life forms. Here, we use a generative model to test the limits to which such processes can be combined to generate multiple differentiation paths during development, and attempt to chart the diversity of multicellular organisms generated. Results: We sample millions of biologically feasible developmental schemes, allowing us to comment on the statistical properties of cell differentiation trajectories they produce. We characterize model-generated “organisms” using the graph topology of their cell type lineage maps. Remarkably, tree-type lineage differentiation maps are the rarest in our data. Additionally, a majority of the “organisms” generated by our model appear to be endowed with the ability to regenerate using pluripotent cells. Conclusions: Our results indicate that, in contrast to common views, cell type lineage graphs are unlikely to be tree-like. Instead, they are more likely to be directed acyclic graphs, with multiple lineages converging on the same terminal cell type. Furthermore, the high incidence of pluripotent cells in model-generated organisms stands in line with the long-standing hypothesis that whole body regeneration is an epiphenomenon of development. We discuss experimentally testable predictions of our model and some ways to adapt the generative framework to test additional hypotheses about general features of development.

Format: MATLAB (Octave)

This describes Mani-Tlusty2021 - generative development model (BioModels MODEL2103180001).